Target: SRSF protein kinase 2
Class: enzyme
Family: SRPK family
Genes: human SRPK2; mouse Srpk2; rat Srpk2

Ligands:
URMC-099 (inhibitor, inhibition; human; PMID 24044867)